Regulator: tandutinib
Type: chemical
Organism: Homo sapiens
Identifier: CHEBI:90237

Targets:
- tandutinib (chemical) down-regulates FLT3 by chemical inhibition. Other
- tandutinib (chemical) down-regulates the activity of FLT3 by chemical inhibition. PMID 22037378
- tandutinib (chemical) down-regulates the activity of KIT by chemical inhibition. PMID 22037378
- tandutinib (chemical) down-regulates KIT by chemical inhibition. Other
- tandutinib (chemical) down-regulates the activity of PDGFRA by chemical inhibition. PMID 22037378
- tandutinib (chemical) down-regulates the activity of PDGFRB by chemical inhibition. PMID 22037378